Transcription factor: NACC2 (NACC family member 2)
Species: Homo sapiens
Database: CollecTRI
Content: signed transcription factor to target gene interactions collected from curated and text-mined resources

Repressed targets (1):
- MDM2 (MDM2 proto-oncogene): GOA; PMID 22926524
